VPS29: pathway-derived functional interactions
Reactome functional interaction network. Organism: Homo sapiens.

- VPS29 is functionally linked, without direction, to [same complex, shared input] SNX3, WLS.
- VPS29 is functionally linked, without direction, to [same complex] VPS26A, VPS35.